Pantothenate and CoA biosynthesis in Clostridioides difficile 630
Subsystem of iCN900, a genome-scale metabolic model of Clostridioides difficile 630. It holds 19 reactions and 15 genes.

1. GCOADH
   FAD + Glutaryl-CoA => FADH2 + Glutaconyl-CoA  (cytosol)

2. PNCDC_1
   2 H+ + N-Pantothenoylcysteine <=> CO2 + Pantetheine  (cytosol)

3. ATP:pantetheine 4'-phosphotransferase (APNPT), EC 2.7.1.34, 2.7.1.33
   ATP + Pantetheine => ADP + H+ + Pantetheine 4'-phosphate  (cytosol)
   Genes: coaX

4. Pantetheine-phosphate adenylyltransferase (PTPATi), EC 2.7.7.3
   ATP + H+ + Pantetheine 4'-phosphate => Dephospho-CoA + Diphosphate  (cytosol)
   Genes: coaD

5. Dephospho-CoA kinase (DPCOAK), EC 2.7.1.24
   ATP + Dephospho-CoA => ADP + CoA + H+  (cytosol)
   Genes: coaE

6. Acetolactate synthase (ACLS), EC 2.2.1.6
   H+ + 2 Pyruvate => (S)-2-Acetolactate + CO2  (cytosol)
   Genes: ilvB

7. ATP:pantothenoyl-L-cysteine 4'-phosphotransferase (APCPT_1)
   ATP + N-Pantothenoylcysteine => N-((R)-4-Phosphopantothenoyl)-L-cysteine + ADP  (cytosol)
   Genes: coaX

8. Phosphopantothenoylcysteine decarboxylase (PPCDC), EC 4.1.1.36
   N-((R)-4-Phosphopantothenoyl)-L-cysteine + H+ => CO2 + Pantetheine 4'-phosphate  (cytosol)
   Genes: coaBC

9. Acetyl-CoA:acetoacetyl-CoA transferase (ACACCT), EC 2.8.3.9, 2.8.3.8
   Acetoacetate + Acetyl-CoA => Acetoacetyl-CoA + Acetate  (cytosol)
   Genes: scoA and scoB

10. 3-methyl-2-oxobutanoate hydroxymethyltransferase (MOHMT), EC 2.1.2.11
   3-Methyl-2-oxobutanoate + H2O + 5,10-Methylenetetrahydrofolate => 2-Dehydropantoate + 5,6,7,8-Tetrahydrofolate  (cytosol)
   Genes: panB

11. 2-dehydropantoate formaldehyde-lyase (3-methyl-2-oxobutanoate-forming) (2DHPFALDL), EC 4.1.2.12, 2.1.2.11
   2-Dehydropantoate <=> 3-Methyl-2-oxobutanoate + Formaldehyde  (cytosol)
   Genes: panB

12. 2-dehydropantoate 2-reductase (DPR), EC 1.1.1.169
   2-Dehydropantoate + H+ + NADPH => NADP+ + (R)-Pantoate  (cytosol)
   Genes: CD630_01880 or CD630_15140

13. Pantothenate synthase (PANTS), EC 6.3.2.1
   Beta-Alanine + ATP + (R)-Pantoate => AMP + H+ + (R)-Pantothenate + Diphosphate  (cytosol)
   Genes: panC

14. Pantothenate kinase (PNTK), EC 2.7.1.33
   ATP + (R)-Pantothenate => D-4'-Phosphopantothenate + ADP + H+  (cytosol)
   Genes: coaX

15. 4'-Phosphopantothenate:L-cysteine ligase (PPNCL3), EC 6.3.2.5
   D-4'-Phosphopantothenate + ATP + L-Cysteine => N-((R)-4-Phosphopantothenoyl)-L-cysteine + AMP + H+ + Diphosphate  (cytosol)
   Genes: coaBC

16. Phosphopantothenate-cysteine ligase (PPNCL2), EC 6.3.2.5
   D-4'-Phosphopantothenate + CTP + L-Cysteine => N-((R)-4-Phosphopantothenoyl)-L-cysteine + CMP + H+ + Diphosphate  (cytosol)
   Genes: coaBC

17. ACPPD
   H2O + Holo[acp] => Apo[acp] + 2 H+ + Pantetheine 4'-phosphate  (cytosol)
   Genes: CD630_15430

18. HACPS
   Apo[acp] + CoA => Holo[acp] + Adenosine 3',5'-bisphosphate  (cytosol)
   Genes: acpS

19. MCOATA_2
   Holo[acp] + Malonyl CoA => CoA + Malonyl acyl carrier protein  (cytosol)
   Genes: fabD or acpP